Organism: Escherichia coli
Category: Metabolite Pathway / Metabolic

Reactions and transport:
1. Water + Oxalacetic acid + Acetyl-CoA => Coenzyme A + Citric acid + Hydrogen Ion; catalysed by citrate synthase (gltA)
2. Citric acid => Water + cis-Aconitic acid; catalysed by Citrate hydro-lyase (acnB), Citrate hydro-lyase (cis-aconitate-forming) (acnA); EC 4.2.1.3
3. cis-Aconitic acid + Water => D-threo-Isocitric acid; catalysed by Citrate hydro-lyase (cis-aconitate-forming) (acnA), Citrate hydro-lyase (acnB)
4. NADP + D-threo-Isocitric acid => Oxoglutaric acid + Carbon dioxide + NADPH; catalysed by citrate dehydrogenase (icd); EC 1.1.1.42
5. Coenzyme A + Oxoglutaric acid + NAD => NADH + Succinyl-CoA + Carbon dioxide; catalysed by 2-oxoglutarate dehydrogenase (lpd, sucB, sucA); EC 1.2.4.2
6. Adenosine diphosphate + Succinyl-CoA + Phosphate => Coenzyme A + Succinic acid + Adenosine triphosphate; catalysed by succinyl-CoA synthetase (sucD, sucC); EC 6.2.1.5
7. Succinic acid + Ubiquinone-7 => Ubiquinol-7 + Fumaric acid; catalysed by succinate:quinone oxidoreductase (sdhA, sdhB, sdhD, sdhC)
8. Water + Fumaric acid => L-Malic acid; catalysed by fumarase hydratase (fumC, fumB, fumA); EC 4.2.1.2
9. L-Malic acid + NAD => NADH + Hydrogen Ion + Oxalacetic acid; catalysed by malate dehydrogenase (mdh); EC 1.1.1.37
10. Quinone + L-Malic acid => Oxalacetic acid + Hydroquinone; catalysed by Malate:quinone oxidoreductase (mqo)

Linked pathways:
ornithine metabolism (SMP00813); glycolysis and pyruvate dehydrogenase (SMP00807); Aspartate metabolism (SMP00809)

Proteins:
Aconitate hydratase 1 (acnA, P25516); lipoamide dehydrogenase (lpd, P0A9P0); succinate dehydrogenase, FeS subunit (sdhB, P07014); Fumarate hydratase class I, anaerobic (fumB, P14407); succinate:quinone oxidoreductase, FAD binding protein (sdhA, P0AC41); succinate dehydrogenase fumarate reductase, membrane anchor subunit (sdhD, P0AC44); succinate dehydrogenase (sdhC, P69054); Dihydrolipoyllysine-residue succinyltransferase component of 2-oxoglutarate dehydrogenase complex (sucB, P0AFG6); 2-oxoglutarate dehydrogenase E1 component (sucA, P0AFG3); Succinyl-CoA ligase [ADP-forming] subunit alpha (sucD, P0AGE9); Succinyl-CoA ligase [ADP-forming] subunit beta (sucC, P0A836); Fumarate hydratase class I, aerobic (fumA, P0AC33); Isocitrate dehydrogenase [NADP] (icd, P08200); Fumarate hydratase class II (fumC, P05042); Malate:quinone oxidoreductase (mqo, P33940); Citrate synthase monomer (gltA, P0ABH7); Malate dehydrogenase (mdh, P61889); Aconitate hydratase 2 (acnB, P36683)

Metabolites:
Acetyl-CoA; Adenosine diphosphate; Adenosine triphosphate; Carbon dioxide; Citric acid; Coenzyme A; D-threo-Isocitric acid; Fumaric acid; Hydrogen Ion; Hydroquinone; L-Malic acid; NAD; NADH; NADP; NADPH; Oxalacetic acid; Oxoglutaric acid; Phosphate; Quinone; Succinic acid; Succinyl-CoA; Ubiquinol-7; Ubiquinone-7; Water; cis-Aconitic acid

Summary:
The citric acid cycle (also named tricarboxylic acid (TCA) cycle or the Krebs cycle), is a collection of 9 enzyme-catalyzed chemical reactions that occur in all living cells undergoing aerobic respiration. The citric acid cycle itself was officially identified in 1937 by Hans Adolf Krebs, who received the Nobel Prize for this discovery in 1953. In eukaryotes, the citric acid cycle occurs in the mitochondria. In prokaryotes, the TCA cycle occurs in the cytoplasm. The TCA cycle starts with acetyl-CoA, which is the “fuel†for the entire cycle. This important molecule comes from the breakdown of glycogen (a stored form of glucose), fats, and many amino acids. At beginning, acetyl-CoA first transfers its 2-carbon acetyl group to the 4-carbon acceptor compound called oxaloacetate to form the 6-carbon compound (citrate) for which the cycle is named. The resulting citrate will have numbers of chemical transformations, whereby it loses one carboxyl group (leading to the 5-carbon compound called alpha-ketoglutarate) and then a second carboxyl group (leading to the 4-carbon compound called succinate). Succinate molecule is further oxidized to fumarate, then malate and finally oxaloacetate. The regeneration of the 4-carbon oxaloacetate, allows the TCA cycle to continue. Oxidation step generates energy that is transferring energy-rich electrons for NAD+ to form NADH in TCA cycle. Each acetyl group will generate 3 NADH in TCA cycle.

References:
PMID 13152052, PMID 3889909, PMID 3332995, PMID 9421904, PMID 1541275, PMID 9097039, PMID 8202364, PMID 9278503, PMID 16738553, PMID 9352899, PMID 3112144, PMID 8905232, PMID 6376123, PMID 6376124, PMID 6352260, PMID 3002435, PMID 9097040

Pathway: TCA Cycle (Ubiquinol-7) (SMP0001023, PW001007)